EC 1.1.1.297: limonene-1,2-diol dehydrogenase (BRENDA)
Reaction: (1R,2R,4S)-menth-8-ene-1,2-diol + NAD+ = (1R,4S)-1-hydroxymenth-8-en-2-one + NADH + H+
Class: Oxidoreductases > Acting on the CH-OH group of donors > With NAD+ or NADP+ as acceptor
KEGG pathways: Biosynthesis of secondary metabolites; Limonene and pinene degradation
MetaCyc pathways: limonene degradation I (D-limonene); limonene degradation II (L-limonene)

van der Werf, M.J.; Swarts, H.J.; de Bont, J.A. Rhodococcus erythropolis DCL14 contains a novel degradation pathway for limonene (1999), Appl. Environ. Microbiol., 65, 2092-2102.
Organisms: Rhodococcus erythropolis, Rhodococcus erythropolis DCL14
Protein: DCL14 [Rhodococcus erythropolis, Rhodococcus erythropolis DCL14]
Natural substrates and products: enzymatic activities is involved in the limonene degradation pathway [Rhodococcus erythropolis, Rhodococcus erythropolis DCL14]
Substrates and products: (1R,2R,4S)-limonene-1,2-diol + NAD+ -> (1R,4S)-1-hydroxy-2-oxolimonene + (1R,2S,4S)-limonene-1,2-diol + NADH + H+ [Rhodococcus erythropolis, Rhodococcus erythropolis DCL14]; (1S,2S,4R)-limonene-1,2-diol + NAD+ -> (1S,4R)-1-hydroxy-2-oxolimonene + NADH + H+ [Rhodococcus erythropolis, Rhodococcus erythropolis DCL14]